Text mining of the figure suggests these Homo sapiens genes: MT-CO2, SRC, BAD

Caption: A map of the VEGF signaling pathway (as an example of an important target in cancer therapy) obtained from KEGG is shown []. The gene expression studies are used as an independent predictive method for the prognosis. In cancer genomics studies, tremendous effort has been devoted to pathway-based analysis. Pathway analysis is a promising tool to identify the mechanisms that underlie disease, the adaptive physiological compensatory responses and new avenues for investigation. Different pathways have different biological functions. Thus, studying each pathway separately is reasonable. Among the many pathways, only a few have been shown to have predictive power for the development of cancer. In this sense, KEGG could be a useful tool to identify genetic signatures [].
Paper: State of the Art in Silico Tools for the Study of Signaling Pathways in Cancer. Vanessa Medina Villaamil, et al. Int J Mol Sci. 2012;13(6):6561-6581. PMC3397482, Figure 2
Pathway figure: Map of the VEGF signaling pathway (as an example of an important target in cancer therapy) obtained from KEGG is shown []
